Relations of Homo sapiens MIR671 in Comparative Toxicogenomics Database, through Pathway Commons
Gene-to-gene relations here were derived automatically, often by joining two papers through a shared chemical. They need not mean that one gene acts on the other.

MIR671 changes the state of CASP3 [PMID 36515797]; IL1B [PMID 36515797]; IL6 [PMID 36515797]; TNF [PMID 36515797].
MIR671 controls expression of BAX [PMID 36515797]; BCL2 [PMID 36515797]; KPNA4 [PMID 36515797].
MIR671 has its expression controlled by UCA1 [PMID 36515797].
MIR671 is affected by 17beta-estradiol [PMID 24877718]; Licochalcone B [PMID 33647349]; N-methyl-4-phenylpyridinium [PMID 36515797]; Resveratrol [PMID 25605016]; acrolein [PMID 24812010]; asbestos [PMID 21563230]; cadmium dichloride [PMID 20145152]; decabromodiphenyl ether [PMID 34166751]; progesterone [PMID 22950660]; sodium arsenite [PMID 34032870, 35314868]; sodium fluoride [PMID 26339601].